Curated chemical-gene interactions, Comparative Toxicogenomics Database
Organism: Homo sapiens

The compound results in decreased expression of protein:
- MMP26, MMP9, TIMP1 (PMID 19652986)

The compound affects the expression of protein:
- TIMP3 (PMID 19652986)

Compound: Immunosuppressive Agents (MeSH D007166)
